# Piketoprofen (INN)
KEGG drug D08374
Also called: Calmatel (TN)

Properties:
* Formula: C22H20N2O2
* Exact mass: 344.1525
* Mol weight: 344.41

Efficacy:
* Anti-inflammatory, COX inhibitor

Targets:
* PTGS1 (COX1)
* PTGS2 (COX2)

Pathways of the targets:
* Arachidonic acid metabolism (hsa00590)

Interactions:
* Drug interaction

Class:
* Anti-inflammatory
* DG01504  Nonsteroidal anti-inflammatory drug (NSAID)
* DG01908  Anti-inflammatory drug, propionic acid derivative

Classification:
* Anatomical Therapeutic Chemical (ATC) classification > M MUSCULO-SKELETAL SYSTEM > M02 TOPICAL PRODUCTS FOR JOINT AND MUSCULAR PAIN > M02A TOPICAL PRODUCTS FOR JOINT AND MUSCULAR PAIN > M02AA Antiinflammatory preparations, non-steroids for topical use > M02AA28 Piketoprofen
* Drug groups > Anti-inflammatory > DG01504  Nonsteroidal anti-inflammatory drug (NSAID) > DG01908  Anti-inflammatory drug, propionic acid derivative > DG01250  Piketoprofen
* Target-based classification of drugs > Enzymes > Oxidoreductases (EC1) > Prostaglandin synthase > PTGS1 (COX1)
* Target-based classification of drugs > Enzymes > Oxidoreductases (EC1) > Prostaglandin synthase > PTGS2 (COX2)

Comment:
* ATC code: M02AA28
* Chemical structure group: DG01250

Cross-references:
* CAS: 60576-13-8
* PubChem: 96025060
* LigandBox: D08374
* NIKKAJI: J18.444F
